Curated chemical-gene interactions, Comparative Toxicogenomics Database
Organism: Mugil cephalus

Interactions in context:
- CYP1A protein results in increased metabolism of the compound (PMID 24756956)

Compound: Aldrin (MeSH D000452)
